LUC7L3 (LUC7-like 3 (S. cerevisiae))
Signalling relations curated in SPIKE. Organism: Homo sapiens.

Upstream: ATR regulates (effect not stated) LUC7L3 by phosphorylation. Stokes et al (Comb Lab) [Stokes 2007, PMID 18077418]
Upstream: ATM regulates (effect not stated) LUC7L3 by phosphorylation [Matsuoka 2007, PMID 17525332]
Interacts with: SRSF1 (Y2H) [PMID 12565863]; LUC7L3 (Y2H) [PMID 12565863]; LUC7L3 (Y2H) [PMID 12565863]; RNPS1 (IP) [PMID 17353931]; YWHAG [PMID 15324660]